Reaction: H2O + (2R)-2-Phospho-3-sulfolactate <-> Phosphate + (2R)-3-Sulfolactate (SABIO-RK)